Physiological Processes of Brain Energy Metabolism
The Crosstalk Between Brain Energy Metabolism and Neuropathic Pain: Mechanisms and Therapeutic Implications. Jiangtao Wang, et al. Metabolites. 2025 Dec;15(12). PMC12735086, F1

Physiological Processes of Brain Energy Metabolism. By Figdraw. HK (Hexokinase), G6P (Glucose-6-phosphate), PPP (Pentose phosphate pathway), TCA cycle (Tricarboxylic acid cycle), NADPH (Nicotinamide adenine dinucleotide phosphate), GSH (Glutathione), GSSG (Glutathione disulfide), LDH (Lactate dehydrogenase), NADH (Nicotinamide adenine dinucleotide), ATP (Adenosine triphosphate), α-KG (α-ketoglutarate), GDH (Glutamate dehydrogenase), ATA (Aspartate transaminase), GS (Glutamine synthetase), PAG (Phosphate-activated glutaminase), ACAC (Acetoacetate), BHB (β-hydroxybutyrate), ROS (Reactive oxygen species), EAAT2 (Excitatory amino acid transporter 2), GLUT1/3 (Glucose transporter1/3), MCT1/4/2 (Monocarboxylic acid transporter protein 1/4/2), SNATs (sodium-coupled neutral amino acid transporters), SNAT3/5 (System N), SNAT 1/2 (System A)
